ASN-tRNAs (cpd22284) in ModelSEED biochemistry

formula C28H35N11O21P3R, charge -2; SMILES *OP(=O)(O)OC[C@H]1O[C@@H](n2ccc(N)nc2=O)[C@H](O)[C@@H]1OP(=O)([O-])OC[C@H]1O[C@@H](n2ccc(N)nc2=O)[C@H](O)[C@@H]1OP(=O)([O-])OC[C@H]1O[C@@H](n2cnc3c(N)ncnc32)[C@H](O)[C@@H]1O

Synonyms: TRNA(ASN); tRNAAsn

MetaCyc ASN-tRNAs

Formed in:
- H2O + H+ + Charged-ASN-tRNAs <=> L-Asparagine + ASN-tRNAs (rxn22923, EC 3.1.1.29)
Consumed in:
- ATP + L-Asparagine + ASN-tRNAs <=> PPi + AMP + 2 H+ + Charged-ASN-tRNAs (rxn19209, EC 6.1.1.22)
- ATP + L-Aspartate + ASN-tRNAs <=> PPi + AMP + H+ + L-aspartyl-tRNAAsn (rxn26753, EC 6.1.1.-)
- ATP + L-Asparagine + ASN-tRNAs <=> PPi + AMP (rxn40703, EC 6.1.1.22)